Enzyme: Transferred to 3.4.23.5
EC 3.4.4.23
Class: Hydrolases > Acting on peptide bonds (peptidases) > Peptidyl peptide hydrolases (deleted sub-subclass)

Comment
* Transferred entry: now EC 3.4.23.5, cathepsin D

History
* EC 3.4.4.23 created 1965, deleted 1972
